Pathway figure: Pma1 and the Rgt2/Snf3 glucose signaling pathway We propose that Pma1 acts as a part of the Rgt2/Snf3 signaling pathway
Paper: A heritable switch in carbon source utilization driven by an unusual yeast prion. Jessica C.S. Brown, et al. Genes Dev. 2009 Oct 1;23(19):2320-2332. PMC2758746, Figure 6
Candidate Homo sapiens genes, from OCR of the figure and alias matching: ZAP70, NUDT1, SIDT1, SNTB2

Caption: Pma1 and the Rgt2/Snf3 glucose signaling pathway We propose that Pma1 acts as a part of the Rgt2/Snf3 signaling pathway. (A) In [gar−] glucose-grown cells, Pma1 associates with Mth1. The glucose signal is propagated through Snf3 and Rgt2 to Yck1 and Yck2, which phosphorylate Mth1 and Std1. This phosphorylation marks Mth1 and Std1 for degredation, leaving their interacting partner, Rgt1, free in the cytosol, where it does not repress transcription at the HXT3 locus. (B) Under [GAR+] conditions, HXT3 transcription is repressed, which resembles that of cells grown in a carbon source other than glucose. Pma1 associates with Std1, which somehow facilitates the repression of HXT3, possibly by altering the affinity of Std1 for Rgt1. Association with Std1 has been shown previously to facilitate the binding of Rgt1 to DNA (). The association between Pma1 can either be transient or stable, but either way it aids in the establishment of an altered signaling pathway. This altered pathway is then maintained either by the contained association between Std1 and Pma1 or by a feedback loop within the signaling cascade itself.
